Increase, DNA strand breaks leads to Increase, Mutations
Key event relationship 1931, AOP-Wiki
Upstream event: Increase, DNA strand breaks
Downstream event: Increase, Mutations

Taxa (evidence): human (high), mouse (high), rat (high)
Life stages: All life stages (high)
Sex: Unspecific (high)

Part of:
- Deposition of energy leading to lung cancer (AOP 272)
- Oxidative DNA damage leading to chromosomal aberrations and mutations (AOP 296)
- Bulky DNA adducts leading to chromosomal aberrations and mutations (AOP 644)

Description:
DNA single strand breaks (SSB) are generally repaired rapidly and efficiently. However, if left unrepaired, SSBs can interfere with replication and cause the replication fork to collapse resulting in double strand breaks (DSB). Multiple SSBs in close proximity to each other can also give rise to DSBs. DSBs can be repaired virtually error-free by homologous recombination (HR), which uses DNA sequence in the homologous chromosome or sister chromatid as a template for new strand synthesis (Polo and Jackson, 2011). Alternatively, the broken ends may be joined to other sites in the genome regardless of homology via non-homologous end joining (NHEJ), irreversibly altering the DNA sequence (deletion, addition, rearrangement). Because HR is a more time-consuming and labour-intensive process, larger proportions of DSBs are repaired via NHEJ than via HR (Mao et al., 2008a; Mao et al., 2008b).
Alterations in DNA sequence can also occur from structural damage to the chromosomes; observations of micronucleus indicate chromosomal aberrations and that a permanent loss of DNA segments has occurred.

Weight of evidence:
The mechanisms by which strand breaks lead to mutations are very well studied and understood. Thus, we provide a small selection of empirical evidence below supporting this KER; i.e., we did not undertake and exhaustive literature search.

Biological plausibility:
The error-prone nature of DSB repair in eukaryotes has been described in numerous reviews. In mammalian and yeast cells, both HR and NHEJ can lead to alteration in DNA sequence; insertions, deletions, and translocations can arise from NHEJ and base substitutions can occur during the repair synthesis of HR (Hicks and Haber, 2010; Bunting and Nussenzweig, 2013; Byrne et al., 2014; Rodgers and McVey, 2016; Dwivedi and Haber, 2018).

Empirical evidence:
The mechanisms by which strand breaks lead to mutations are very well studied and understood. Thus, we provide a small selection of empirical evidence below supporting this KER; i.e., we did not undertake and exhaustive literature search.
In vitro studies
- Strand breaks and mutation frequencies were measured in TK6 cells after exposure to bleomycin and glucose oxidase (enzyme that generates H2O2) for 1 hour (Platel et al., 2011).
- Concentration-dependent increases in strand breaks were measured using the alkaline comet assay.
- At the same concentrations, mutation frequencies measured by TK gene mutation assay also showed a concentration-dependent increasing trend.
- No Observed Genotoxic Effect Level was determined in TK assay (bleomycin: 0.6µM; GOx: 1.17x10-5 units/mL) while it couldn’t be identified in comet assay, indicating that every tested concentration induced an increase in strand breaks (First statistically significant concentration: bleomycin: 1.5 µM; GOx: 1.08x10-5 units/mL).
- Spassova et al. (2013) combined the alkaline comet assay data from Luan et al. (2007) and Tk gene mutation assay data from Harrington-Brock et al. (2003) (Spassova et al., 2013).
- Luan et al. treated TK6 cells with KBrO3 for 4 hours and performed alkaline comet assay to measure strand breaks.
- Harrington-Brock et al. treated L5178Y/Tk+/- mouse lymphoma cells with KBrO3 for 4 hours and measured the Tk mutant frequency after a 13-day incubation.
- Spassova et al. (2013) found no significant differences between the two experiments in regression analysis, thus, combined the datasets (same concentration range was used in both studies)
- In both comet assay and Tk mutation assay, concentration-dependent increase in response was observed.
- These results demonstrate the occurrence of DNA strand breaks followed by increase in mutations.
- Indirect measurement of mutations by measuring misrejoined DSBs in vitro
- Rydberg et al. (2005) exposed GM38 human primary dermal fibroblasts to increasing doses of X-rays and linear electron transfer (LET) by nitrogen, helium, and iron ions.
- DSBs were measured by pulsed field gel electrophoresis (PFGE)
- Dose-dependent increase in DSBs was observed immediately following irradiation.
- Misrejoining of ends was monitored using the Hybridization assay:
- DNA is digested using a restriction enzyme and fractionated by PFGE.
- 32P-labeled probe for a 3.2-Mbp NotI restriction fragment is then used in Southern blotting to detect intact restriction fragments.
- Failure to reconstitute the restriction fragment indicates incorrect joining of ends following DSBs and altered DNA sequence.
- After 16 h of recovery following irradiation, Rydberg et al. observed a radiation dose-dependent increase in misrejoined DSBs in all four treatment groups.
- A similar study by Kuhne et al. (2005) reported concordant results (Kuhne et al., 2005):
- Subsequently, there was a dose-dependent increase in misrejoined DSBs 24h post irradiation.
- Increasing doses of X-rays and γ rays immediately induced DSBs in primary human fibroblasts in a dose-dependent manner.
- Alterations in the restriction fragment due to irradiation indicate changes in the DNA sequence (i.e., shorter fragments would suggest loss of DNA sequence), thus, induction of mutations (Rydberg et al., 2005; Kuhne et al., 2005).
- These results demonstrate the concentration and temporal concordance in strand breaks leading to mutations.
- In a study by Kuhne et al. (2000), irradiated normal human fibroblasts were examined for both DSBs and the percentage of misrejoined DSBs (Kuhne et al., 2000).
- Increasing doses of alpha-particle radiation from 0 – 80 Gy resulted in a linear, dose-dependent increase in the number of DSBs per mega base pair, as measured by the FAR assay.
- Using X-ray radiation, the percentage of misrejoined DSBs were found to increase approximately linearly from 0 – 40 Gy doses per fraction. By 80 Gy, the rate of misrejoining plateaued at approximately 50%, and this plateau was maintained at X-ray doses between 80 and 320 Gy.
- Overall, these results provide indirect evidence suggesting that elevated numbers of DSBs may lead to the formation of increasingly more mutations, as indicated by the corresponding increased number of misrejoined DSBs.
- Dikomey et al. (2000) performed a study using normal human skin fibroblasts that were irradiated with 200 kVp X-rays at doses ranging from 0 – 180 Gy, and then were examined for DSBs immediately following irradiation, and for non-repaired DSBs 24 hours after radiation exposure (Dikomey and Brammer, 2000).
- As measured by constant field gel electrophoresis, there was a dose-dependent increase in the number of DSBs after exposure to X-rays doses of 0 – 80 Gy.
- The number of non-repaired DSBs also increased with increasing radiation dose from 0 – 180 Gy. After 30 Gy, there were more non-repaired DSBs when cells were exposed to radiation with a high dose-rate (4 Gy/min) relative to those exposed to radiation with a low dose-rate (0.4 Gy/min).
- These results suggest that there are increasing DSBs with increasing radiation dose, and that there are also an increasing number of DSBs that are not repaired with increasing radiation dose. This is important as non-repaired DSBs may result in mutations in the genome.
- Both lung and dermal fibroblasts were irradiated with 80 kV X-rays at 23 Gy/min, and analyzed for the number of DSBs and the percentage of correctly rejoined DSBs in a study by (Lobrich et al., 2000).
- Results from the FAR assay showed a linear increase in the number of DSBs in all cell lines for radiation doses ranging from 0 – 80 Gy.
- After being irradiated with 80 Gy of X-rays, approximately 50% of the DSBs were correctly rejoined, as measured by the hybridization assay.
- A dose-dependent increase in the number of rearrangements per mega base pair was found in cells irradiated with 0 – 80 Gy of X-rays.
- The results of this study provide evidence of dose concordance, as the number of DSBs and the number of rearrangements both increase with increasing radiation dose.
In vivo studies
- Strand breaks and mutation frequencies were measured in the leaves of Nicotiana tabacum var. xanthi after the seedling plants were irradiated with 0 – 10 Gy doses of gamma-ray radiation (Ptacek et al., 2001).
- DNA strand breaks in the leaves were measured using the Comet assay immediately following irradiation. Results of this assay showed a linear, dose-dependent increase in strand breaks, which were resolved by 24 hour post-irradiation.
- Mutations in the leaves were measured when the seedling plants put out their 6th or 7th true leaves following irradiation. Similar to results found for radiation-induced strand breaks, there was a corresponding dose-dependent increase in the number of mutations per radiation dose.
- These results demonstrate a dose concordance between DNA strands breaks and mutation frequency, and suggest a time concordance.

Uncertainties and inconsistencies:
In Kuhne et al. (2005) and Rydberg et al. (2005) studies provided above, mutation was not directly measured. The PFGE and hybridization assay detects a 3.2-Mbp restriction fragment from chromosome 21. Deviation of DNA restriction fragments from the 3.2-Mbp mark during electrophoresis suggests occurrence of breakage and failed reconstruction in this segment of chromosome 21; induction of mutations can be inferred from the change in the size of the restriction fragments. The remaining 22 chromosomes are not considered. This method may not be sensitive enough to detect small base changes.
Cell cycle can influence the repair pathway of DSBs and, thus, the risk of incorrect rejoining of broken ends. In G1 phase, NHEJ may be favoured, while in S, G2, or M phase, both HR and NHEJ have been observed to be active in repair (Mao et al., 2008b).

Quantitative understanding:
McMahon et al. (2016) compiled the data from multiple studies spanning different human and mouse cell lines (including Lobrich et al. (2000) and Rydberg et al. (2005)) to model the IR dose-dependent increase in chromosomal aberrations, misrejoined DSBs, and mutation rate (per 104 cells). The data used to model the DSB misrepair rate were generated from the hybridization assay described in the Empirical evidence section. The mutation rate model was based on HPRT gene mutation assay in Chinese hamster cells (McMahon et al., 2016). Previously, in another study, the number of γH2AX foci formed following IR irradiation was quantified over increasing doses of radiation in human fibroblasts (Rothkamm and Lobrich, 2003). Further quantitative studies that exam the relationships between the quantities of strand breaks (e.g., quantity of γH2AX foci (DSBs) formed), DSB misrepair rate, and mutation rate would provide a better quantitative understanding of this KER.

Taxonomic applicability:
DNA strand breaks and subsequent mutations can occur in any eukaryotic and prokaryotic cell. Any DNA strand break has potential to cause alterations in DNA sequence (e.g., deletions and insertions), whether it is due to insufficient or faulty repair.

References:
Bunting, S. & A. Nussenzweig (2013), "End-joining, Translocations and Cancer", Nat Rev Cancer, 13:443-454.
Byrne, M. et al. (2014), "Mechanisms of oncogenic chromosomal translocations", Ann. N.Y. Acad. Sci., 1310:89-97.
Dikomey, E. & I. Brammer (2000), "Relationship between cellular radiosensitivity and non-repaired double-strand breaks studied for different growth states, dose rates and plating conditions in a normal human Žfibroblast line.", Int. J. Radiat. Biol., 76:773-781.
Dwivedi, G. & J.E. Haber (2018), "Assaying Mutations Associated With Gene Conversion Repair of a Double-Strand Break", Methods Enzymiol., 601:145-160.
Hicks, W. & J.E. Haber (2010), "Increased Mutagenesis and Unique Mutation Signature Associated with Mitotic Gene Conversion", Nat. Rev. Cancer, 329:82-84.
Kuhne, M., K. Rothkamm & M. Lobrich (2000), "No dose-dependence of DNA double-strand break misrejoining following a -particle irradiation.", Int. J. Radiat. Biol. 76(7):891-900
Kuhne, M., G. Urban & M. Lo, (2005), "DNA Double-Strand Break Misrejoining after Exposure of Primary Human Fibroblasts to C K Characteristic X Rays, 29 kVp X Rays and Co g-Rays.", Radiation Research. 164(5):669-676. doi:10.1667/RR3461.1.
Lobrich, M. et al. (2000), "Joining of Correct and Incorrect DNA Double-Strand Break Ends in Normal Human and Ataxia Telangiectasia Fibroblasts.", 68(July 1999):59–68. doi: 10.1002/(SICI)1098-2264(200001)27:1<59::AID-GCC8>3.0.CO;2-9.
Mao, Z. et al. (2008a), "Comparison of nonhomologous end joining and homologous recombination in human cells.", DNA Repair, 7:1765-1771.
Mao, Z. et al. (2008b), "DNA repair by nonhomologous end joining and homologous recombination during cell cycle in human cells.", Cell Cycle, 7:2902-2906.
McMahon, S.J. et al. (2016), "Mechanistic Modelling of DNA Repair and Cellular Survival Following Radiation-Induced DNA Damage.", Nat. Publ. Gr.(April):1–14. doi:10.1038/srep33290.
Platel, A. et al. (2011), "Study of oxidative DNA damage in TK6 human lymphoblastoid cells by use of the thymidine kinase gene-mutation assay and the in vitro modified comet assay: Determination of No-Observed-Genotoxic-Effect-Levels.", Mutat. Res., 726:151-159.
Polo, S. & S. Jackson (2011), "Dynamics of DNA damage response proteins at DNA breaks: a focus on protein modifications.", Genes Dev., 25:409-433.
Ptacek, O. et al. (2001), "Induction and repair of DNA damage as measured by the Comet assay and the yield of somatic mutations in gamma-irradiated tobacco seedlings.", Mutat. Res., 491:17-23.
Rodgers, K. & M. McVey (2016), "Error-prone repair of DNA double-strand breaks.", J. Cell. Physiol., 231:15-24.
Rothkamm, K. & M. Lobrich (2003), "Evidence for a lack of DNA double-strand break repair in human cells exposed to very low x-ray doses.", PNAS, 100(9):5057-62. doi:10.1073/pnas.0830918100.
Rydberg, B. et al. (2005), "Dose-Dependent Misrejoining of Radiation-Induced DNA Double-Strand Breaks in Human Fibroblasts: Experimental and Theoretical Study for High- and Low-LET Radiation.", Radiat. Res. 163(5):526–534. doi:10.1667/RR3346.
Spassova, M. et al. (2013), "Dose-Response Analysis of Bromate-Induced DNA Damage andMutagenicity Is Consistent With Low-Dose Linear,Nonthreshold Processes", Environ. Mol. Mutagen., 54:19-35.